Organism: Lactobacillus helveticus DPC 4571
Source: RegPrecise 3
Regulator type: RNA regulatory element
Size: 1 genes in 1 operons
Method: comparative genomics reconstruction; positions are relative to the first gene's start codon

Regulated operons:
Operon metK
  Element: TTATCGGTTCAAGTC... at -87 (score 64.2)
  metK (lhv_1731): S-adenosylmethionine synthetase (EC 2.5.1.6)

Regulon: SMK_box_riboswitch regulon
Biological process: Methionine metabolism
Effector: S-adenosylmethionine
Regulator family: RF01767
Regulog: SMK_box_riboswitch - Lactobacillaceae
